Reaction: CPD-8180 (MNXM11416) = DNA without lesion (MNXM17349)
Not balanced or not checked.

The same reaction in each source database:
- ModelSEED: DNA with lesion = DNA without lesion

Names: RXN0-2621.c
EC numbers: 3.1.25.-
Source identifiers: ModelSEED rxn26022
MetaNetX MNXR177643
